Rnf19b: innate immunity interactions
Curated in InnateDB. Organism: Mus musculus.

Ifngr1 interacts with Rnf19b (physical association). anti bait coimmunoprecipitation, macrophage, bone marrow, PMID 27570112
Rnf19b interacts with Stat1 (physical association). anti bait coimmunoprecipitation, macrophage, ascites, PMID 27570112